Pathway figure: Network interrogation
Paper: Reverse enGENEering of Regulatory Networks from Big Data: A Roadmap for Biologists. Xiaoxi Dong, et al. Bioinform Biol Insights. 2015;9:61-74. PMC4415676, F6

Caption: Network interrogation. (A) Densely connected subnetworks (modules) are detected, and enriched functions of those modules are detected. (B) Genes with unknown function (gray) can be annotated based on the function of its neighbors in the network or the functions of the genes in the same module. (C) New gene ontologies can be generated by analyzing the hierarchical organization of gene clusters. (D) Multiple data types can be integrated to help infer the direction of regulation and identify key regulators based on their network topological features. (E) Crosstalks between pathways can be studied by extracting eigengenes or analyzing enriched interactions between networks. Key regulators for pathway crosstalk can also be identified based on their between-module topology properties.
